# motesanib
Type: synthetic organic

Targets:
fms related receptor tyrosine kinase 1 [FLT1] (inhibitor, inhibition; pIC50 8.7; human; PMID 23098265)
fms related receptor tyrosine kinase 4 [FLT4] (inhibitor, inhibition; pIC50 8.2; human; PMID 23098265)
kinase insert domain receptor [KDR] (inhibitor, inhibition; pIC50 8.5; human; PMID 23098265)
kinase insert domain receptor [KDR] (inhibitor, inhibition; pKd 8.6; human; PMID 22037378)